MIR765 (microRNA 765)
Signalling relations curated in SPIKE. Organism: Homo sapiens.

Downstream: MIR765 inhibits (-) NTRK3. Luciferase activity assay [Muinos-Gimeno 2009, PMID 19370765]